Candidate Homo sapiens genes, from OCR of the figure and alias matching: TEAD2

Caption: Cyclic β-oxidation process and the production of the acetyl CoA molecules []. This diagram shows the substrates and products of each reaction in the β-oxidation pathway.
Paper: A Review of Odd-Chain Fatty Acid Metabolism and the Role of Pentadecanoic Acid (C15:0) and Heptadecanoic Acid (C17:0) in Health and Disease. Benjamin Jenkins, et al. Molecules. 2015 Feb;20(2):2425-2444. PMC6272531, Figure 2
Pathway figure: Cyclic Beta-oxidation process and the production of the acetyl CoA molecules []
